Target: HHIP
Organism: Homo sapiens
Identifier: Q96QV1
Protein name: Hedgehog-interacting protein

Regulation collected from pathway and interaction resources:
GLI2 (Transcription activator GLI2) activates HHIP [ACSN, Wang; PMID 11001584, 11493558, 14555646, 15087129, 15140221, 15520176, 16054035, 16396903, 16406505, 16413481, 16571352, 16880536, 17000779, 17845852, 18497536, 18698484, 18813803, 19049965, 19190345, 20107231, 20143239, 20712011, 9216996, 9609833]
GLI1 (Transcription activator GLI1) activates HHIP [ACSN, Wang; PMID 11001584, 11960000, 12138125, 14555646, 15087129, 15520176, 16054035, 16158046, 16328026, 16396903, 16406505, 16571352, 16880536, 17000779, 17035233, 18813803, 19190345, 19219074, 19736394, 20107231, 21059263, 21442356]
DHH (Desert hedgehog protein) activates HHIP [CancerCellMap, CellPhoneDB, CellTalkDB, Cui2007, DIP, EMBRACE, Fantom5, HINT, HPMR, HPRD, IntAct, Lit-BM-17, NetPath, Ramilowski2015, STRING, Wang, connectomeDB2020, iTALK; PMID 10050855, 11435703, 19561611, 11, 19561609]
IHH (Indian hedgehog protein) activates HHIP [CancerCellMap, CellPhoneDB, CellTalkDB, Cui2007, EMBRACE, Fantom5, HPMR, HPRD, NetPath, Ramilowski2015, STRING, Wang, connectomeDB2020, iTALK; PMID 10050855, 11435703, 11]
SHH (Sonic hedgehog protein) activates HHIP [CellPhoneDB, CellTalkDB, Cui2007, EMBRACE, Fantom5, HINT, HPMR, HPRD, IntAct, Lit-BM-17, NetPath, Ramilowski2015, STRING, Wang, connectomeDB2020, iTALK; PMID 1005085510050850, 10050855, 19561609]
Signalling regulators without a cited paper, each activates HHIP: GLI3 [Wang]
GLI1 (Transcription activator GLI1) induces transcription of HHIP [ARACNe-GTEx, GEREDB, KEGG, KEGG-MEDICUS, SIGNOR, DoRothEA confidence D; PMID 16571352, 19860666]
GLI2 (Transcription activator GLI2) induces transcription of HHIP [GEREDB, KEGG-MEDICUS, SIGNOR; PMID 16571352, 19574535]
AR (Androgen receptor) regulates transcription of HHIP [HTRIdb; PMID 20610535]
FOXP3 (Forkhead box protein P3) regulates transcription of HHIP [HTRIdb; PMID 20554955]
Transcription factors without a cited paper, each induces transcription of HHIP: GLI3 [KEGG, KEGG-MEDICUS]
hsa-miR-431-5p targets the mRNA of HHIP [miRTarBase; PMID 36482325]
Binding partners, no direction known: FBXO2 [SPIKE; PMID 16682404]; HHIP [DIP, HINT, NetPath; PMID 19561611, 19561609, 34887403, 10050855]; INO80B [KEGG]

Intercellular roles and location: adhesion, cell adhesion, cell surface, cell surface ligand, extracellular, intracellular, ligand, plasma membrane, receptor, receptor regulator, secreted
SIGNOR pathways: Sonic Hedgehog
NetPath pathways: Hedgehog
SignaLink pathways: Hedgehog